Emindole SB
KEGG compound C20527

Properties
* Formula: C28H39NO
* Exact mass: 405.3032
* Mol weight: 405.61

Reactions
* Emindole SB + Oxygen + NADPH + H+ <=> 14,15-Epoxyemindole SB + NADP+ + H2O (R10351, EC 1.14.13.-)
* 10,11-Epoxy-3-geranylgeranylindole <=> Emindole SB (R10352)

Pathways
* Indole diterpene alkaloid biosynthesis (map00403)
* Metabolic pathways (map01100)
* Biosynthesis of secondary metabolites (map01110)

Modules
* Paspaline biosynthesis, geranylgeranyl-PP + indoleglycerol phosphate => paspaline (M00661)

Classification
* Natural toxins > Fungal toxins > Mycotoxins > Indole diterpene alkaloids

Cross-references
* PubChem: 172232274
* ChEBI: 192683
